Spatial Intervention Pathway and Signal Response Tracking in the PDX Model
Atlas-Guided Nanocarrier Strategies Targeting Spatial NTRK2/MAPK Signaling in EGFR-TKI-Resistant Niches of Esophageal Squamous Cell Carcinoma. Xiusen Zhang, et al. Pharmaceutics. 2026 Feb;18(2). PMC12944126, F12

Spatial Intervention Pathway and Signal Response Tracking in the PDX Model. Created with BioRender.com. T, J. (2025) https://BioRender.com/3tfj67w. Note: This figure illustrates the feedback-driven intervention process targeting the TrkB+/MAPK+ resistant niche identified through spatial omics analysis. The workflow includes four sequential stages: ➀ Spatial Recognition: TrkB-recognition peptides mediate precise nanoparticle localization to regions with TrkB/MAPK co-expression, achieving spatially targeted delivery. ➁ Signal Blockade: Under the influence of the ROS/pH microenvironment, the nanocarrier is triggered to release its therapeutic payload, leading to p-ERK activity suppression and attenuation of the MAPK signaling cascade. ➂ Cellular Response: Expression levels of stemness markers (CD44+, ALDH+) and the proliferation marker Ki-67 are reduced, indicating diminished cellular viability and tumor growth potential. ➃ Feedback Remodeling: Immunosuppressive factors and regulatory T cells (Tregs) are decreased, while CD8+ T cell infiltration is enhanced, collectively contributing to the restoration of an active, immunocompetent tumor microenvironment

Candidate Homo sapiens genes, from OCR of the figure and alias matching: TBATA, MAPK1, MAPK3, MAPK11, MAPK12, MAPK13, MAPK14, MAPK8, MAPK9, MAPK10, NTRK2, ADHFE1, CD8A, CD8B, PODXL, ALDH1A1, ALDH1A2, ALDH1A3, ALDH2, ALDH3A1, ALDH3A2, ALDH3B1, ALDH5A1, ALDH7A1, ALDH9A1, CD44, EPHB2
